LRGUK (Homo sapiens): relations recorded in Comparative Toxicogenomics Database

LRGUK is affected by Licochalcone B [PMID 33647349]; N(alpha)-methyl-L-tryptophan [PMID 31054353]; benzo[a]pyrene [PMID 22316170, 27901495]; benzo[e]pyrene [PMID 30157460]; bisphenol A [PMID 31601247]; butanal [PMID 26079696]; cisplatin [PMID 27392435]; malathion [PMID 37047231]; methapyrilene [PMID 30157460]; silicon dioxide [PMID 25895662].